Serhl (MGI:MGI:1890404)
GO-CAM causal activity model. Organism: Mus musculus.

Annotated activities:
- Serhl has hydrolase activity [sequence similarity: PMID 11352564]
Other statements:
- Serhl (located in cytoplasmic vesicle) [direct assay: PMID 11352564]
- Serhl (located in mitochondrion) [high throughput direct assay: PMID 18614015]
- Serhl (located in peroxisome) [sequence similarity: PMID 11352564]